Apoptosis signaling pathway in KEGG
Exploring the mechanisms of PANoptosis in osteoarthritis and the therapeutic potential of andrographolide through bioinformatics and single-cell analysis. Daqian Zhou, et al. Biol Direct. 2025;20(NA). PMC11956211, F6

A Apoptosis signaling pathway in KEGG. B Necroptosis signaling pathway in KEGG

Possible Homo sapiens genes, matched automatically to the figure's text: TF, CA1, DAXX, FADD, CAD, CASP2, SPATA2, TNF, ATM, CYLD, GLUL, PYGL, USP21, LOX, OSM, MLKL, ADA, H2AX, BID, NLRP3, IL33
